# GYG1
Organism: Homo sapiens
Identifier: P46976
Protein name: Glycogenin-1

Regulation collected from pathway and interaction resources:
- AR (Androgen receptor) regulates transcription of GYG1 [HTRIdb; PMID 20610535]
- Binding partners, no direction known: GYG2 [HINT, HPRD, SPIKE; PMID 33961781, 35271311, 9857012, 16189514]; GYS1 [HINT, HPRD, HuRI, IntAct, Lit-BM-17, SPIKE; PMID 17055998, 35271311, 35690592, 35793618, 35835870, 16189514, 25416956]; POM121 [HPRD, SPIKE; PMID 16189514, 16713569]; TRIM7 [HINT, HPRD, Lit-BM-17; PMID 11916970, 14984203, 33989636, 35893676]

Intercellular roles and location: ecm, extracellular, intracellular